Reaction: hydrogen(.) + 3-methyleneindolenine = skatole
Not balanced or not checked.
Compounds:
- hydrogen(.) (MNXM1108019; chebi:29235), H, charge 0, SMILES [H]
- 3-methyleneindolenine (MNXM36644; chebi:63905), C9H7N, charge 0, SMILES C=C1C=NC2=CC=CC=C12
- skatole (MNXM5299; chebi:9171), C9H9N, charge 0, SMILES CC1=CNC2=C1C=CC=C2

The same reaction in each source database:
- SABIO-RK: Skatole = Hydrogen + 3-Methyleneindolenine

Names: unspecific monooxygenase
EC numbers: 1.14.14.1 (unspecific monooxygenase)
Source identifiers: SABIO-RK 13554
MetaNetX MNXR132131
